Organism: Shewanella baltica (strain OS155 / ATCC BAA-1091)

Member: Thymidylate synthase, gene thyA (Sbal_1188), UniProt A3D1U3, EC 2.1.1.45
  dUMP + (6R)-5,10-methylene-5,6,7,8-tetrahydrofolate = 7,8-dihydrofolate + dTMP [RHEA:12104]
  Location: Cytoplasm
  Function: Catalyzes the reductive methylation of 2'-deoxyuridine-5'-monophosphate (dUMP) to 2'-deoxythymidine-5'-monophosphate (dTMP) while utilizing 5,10-methylenetetrahydrofolate (mTHF) as the methyl donor and reductant in the reaction, yielding dihydrofolate (DHF) as a by-product. This enzymatic reaction provides an intracellular de novo source of dTMP, an essential precursor for DNA biosynthesis.
  Evidence for the pathway: by sequence model

Pathway: dTTP biosynthesis (pyrimidine metabolism) in Shewanella baltica (strain OS155 / ATCC BAA-1091).
